A KEGG ortholog group

Functional classification:
KEGG Orthology (KO) > Brite Hierarchies > Protein families: signaling and cellular processes > Secretion system
Secretion system > Type VI secretion system > Imp/Vas secretion system related proteins

The ortholog described above: type VI secretion system protein
KEGG ortholog K11918
Symbol: lip3

Genes in model organisms:
Pseudomonas aeruginosa PAO1: PA2364

References:
Filloux A et al. The bacterial type VI secretion machine: yet another player for protein transport across membranes. Microbiology 154:1570-83 (2008) doi:10.1099/mic.0.2008/016840-0
